A KEGG ortholog group

[Pathways]
* Motor proteins (map04814)

[Diseases]
* Braddock-Carey syndrome (H02663)

[Functional classification]
* KEGG Orthology (KO) > Brite Hierarchies > Protein families: signaling and cellular processes > Cytoskeleton proteins
* Cytoskeleton proteins > Eukaryotic cytoskeleton proteins > Microtubules > Tubulin-binding proteins > Kinesins

The ortholog described above: kinesin family member 15
KEGG ortholog K10400
Symbol: KIF15

[Genes in model organisms]
* Homo sapiens (human): KIF15
* Mus musculus (house mouse): Kif15
* Arabidopsis thaliana (thale cress): POK1, POK2, AT3G20150, KINESIN-12B, AT3G44050, PAKRP1
* Rattus norvegicus (rat): Kif15
* Danio rerio (zebrafish): kif15
* Oryza sativa japonica (Japanese rice): KIN12C, 4335552, KIN12E, KIN12F, 9269802, 9270703

[Cross-references]
* GO: 0003777

[References]
* Boleti H et al. Xklp2, a novel Xenopus centrosomal kinesin-like protein required for centrosome separation during mitosis. Cell 84:49-59 (1996) PMID:8548825
* Florian S and Mayer TU. Modulated microtubule dynamics enable Hklp2/Kif15 to assemble bipolar spindles. Cell Cycle 10:3533-44 (2011) doi:10.4161/cc.10.20.17817
